Curated chemical-gene interactions, Comparative Toxicogenomics Database
Organism: Homo sapiens

The compound results in decreased phosphorylation of protein:
- AKT1, MAPK1, MAPK3 (PMID 28782499)

The compound results in increased expression of protein:
- BAX, CDKN1A, TP53 (PMID 28782499)

The compound results in increased cleavage of protein:
- CASP3, PARP1 (PMID 28782499)

The compound results in decreased expression of protein:
- BCL2 (PMID 28782499)

The compound results in decreased activity of protein:
- GPT (PMID 28782499)

Effects on cell and tissue processes:
- the compound results in increased apoptotic process, in Colon, Cell Line, Tumor (PMID 28782499)
- the compound results in decreased cell population proliferation, in Caco-2 Cells (PMID 28782499)
- the compound results in decreased cell population proliferation, in HT29 Cells (PMID 28782499)
- the compound results in decreased cell population proliferation, in Colon, Cell Line, Tumor (PMID 28782499)
- the compound results in increased necrotic cell death, in Colon, Cell Line, Tumor (PMID 28782499)

Compound: beta-2-himachalen-6-ol (MeSH C000617228)
